Curated chemical-gene interactions, Comparative Toxicogenomics Database
Organism: Canis lupus familiaris

The compound results in decreased activity of protein:
- SLC22A5, SLC47A1 (PMID 36669674)

Compound: triticonazole (MeSH C412303)
